Left side:
- a fatty acid [fatty acid anion]: CHEBI:28868; formula CO2R, charge -1; SMILES *C(=O)[O-]
- ATP [ATP(4−)]: CHEBI:30616; formula C10H12N5O13P3, charge -4; SMILES Nc1ncnc2c1ncn2[C@@H]1O[C@H](COP(=O)([O-])OP(=O)([O-])OP(=O)([O-])[O-])[C@@H](O)[C@H]1O
- H(+) [hydron]: CHEBI:15378; formula H, charge 1; SMILES [H+]
Right side:
- a fatty acyl-AMP [fatty acyl-AMP(1−)]: CHEBI:83622; formula C11H12N5O8PR, charge -1; SMILES *C(=O)OP(=O)([O-])OC[C@H]1O[C@@H](n2cnc3c(N)ncnc32)[C@H](O)[C@@H]1O
- diphosphate [diphosphate(3−)]: CHEBI:33019; formula HO7P2, charge -3; SMILES O=P([O-])([O-])OP(=O)([O-])O
Reaction SMILES (left to right): *C(=O)[O-].NC1=NC=NC2=C1N=CN2[C@@H]1O[C@H](COP(=O)([O-])OP(=O)([O-])OP(=O)([O-])[O-])[C@@H](O)[C@H]1O.[H+]>>*C(=O)OP(=O)([O-])OC[C@H]1O[C@@H](N2C=NC3=C2N=CN=C3N)[C@H](O)[C@@H]1O.O=P([O-])([O-])OP(=O)([O-])O
Status: approved, chemically balanced.

These participants make up RHEA:44600: a fatty acid + ATP + H(+) = a fatty acyl-AMP + diphosphate
Specific form of: a carboxylate + ATP + H(+) = an acyl-AMP + diphosphate (RHEA:56896)
General form of 2 reaction(s):
- a long-chain fatty acid + ATP + H(+) = a long-chain fatty acyl-AMP + diphosphate (RHEA:52336)
- a medium-chain fatty acid + ATP + H(+) = a medium-chain fatty acyl-AMP + diphosphate (RHEA:56920)
